RHEA:25265: primary-amine oxidase

Enzyme classification: EC 1.4.3.21, primary-amine oxidase
Equation: 2-phenylethylamine + O2 + H2O = 2-phenylacetaldehyde + H2O2 + NH4(+)
Participants:
- 2-phenylethylamine [2-phenylethanaminium]: CHEBI:225237; formula C8H12N, charge 1; SMILES [NH3+]CCc1ccccc1
- O2 [dioxygen]: CHEBI:15379; formula O2, charge 0; SMILES O=O
- H2O [water]: CHEBI:15377; formula H2O, charge 0; SMILES O
- 2-phenylacetaldehyde [phenylacetaldehyde]: CHEBI:16424; formula C8H8O, charge 0; SMILES O=CCc1ccccc1
- H2O2 [hydrogen peroxide]: CHEBI:16240; formula H2O2, charge 0; SMILES OO
- NH4(+) [ammonium]: CHEBI:28938; formula H4N, charge 1; SMILES [NH4+]
Reaction SMILES (left to right): [NH3+]CCC1=CC=CC=C1.O=O.[H]O[H]>>[H]C(=O)CC1=CC=CC=C1.[H]OO[H].[H][N+]([H])([H])[H]
Status: approved, chemically balanced.
Gene Ontology function: GO:0008131 primary methylamine oxidase activity
Cross-references: Reactome R-HSA-141200.2; MetaCyc RXN-10817; KEGG R02613
Specific form of: a primary methyl amine + O2 + H2O = an aldehyde + H2O2 + NH4(+) (RHEA:16153)

Enzymes curated in Swiss-Prot (27 proteins, 13 organisms):
- Arthrobacter globiformis: Phenylethylamine oxidase (P46881; experimental; PMID:8147851)
- Danio rerio (Zebrafish) (Brachydanio rerio): mao, Amine oxidase [flavin-containing] (Q6NSN2; experimental; PMID:15621520, PMID:16917825)
- Escherichia coli (strain K12): tynA, Primary amine oxidase (P46883; experimental; PMID:10576737)
- Homo sapiens (Human): AOC2, Amine oxidase [copper-containing] 2 (O75106; physiological direction left-to-right; experimental; PMID:19588076); MAOA, Amine oxidase [flavin-containing] A (P21397; by similarity); MAOB, Amine oxidase [flavin-containing] B (P27338; experimental; PMID:11134050, PMID:20493079, PMID:8316221, PMID:8665924); AOC3, Amine oxidase [copper-containing] 3 (Q16853; physiological direction left-to-right; experimental; PMID:19588076)
- Rattus norvegicus (Rat): Aoc3, Amine oxidase [copper-containing] 3 (O08590; physiological direction left-to-right; by similarity); Maob, Amine oxidase [flavin-containing] B (P19643; experimental; PMID:20493079); Maoa, Amine oxidase [flavin-containing] A (P21396; experimental; PMID:20493079, PMID:9162023)
- Bos taurus (Bovine): MAOA, Amine oxidase [flavin-containing] A (P21398; by similarity); MAOB, Amine oxidase [flavin-containing] B (P56560; by similarity); AOC3, Amine oxidase [copper-containing] 3 (Q9TTK6; physiological direction left-to-right; by similarity)
- Canis lupus familiaris (Dog) (Canis familiaris): MAOA, Amine oxidase [flavin-containing] A (P58027; by similarity); MAOB, Amine oxidase [flavin-containing] B (Q7YRB7; by similarity)
- Cavia porcellus (Guinea pig): MAOB, Amine oxidase [flavin-containing] B (P58028; by similarity)
- Equus caballus (Horse): MAOA, Amine oxidase [flavin-containing] A (Q5NU32; by similarity)
- Mus musculus (Mouse): Aoc3, Amine oxidase [copper-containing] 3 (O70423; physiological direction left-to-right; by similarity); Maoa, Amine oxidase [flavin-containing] A (Q64133; by similarity); Aoc2, Amine oxidase [copper-containing] 2 (Q812C9; physiological direction left-to-right; by similarity); Maob, Amine oxidase [flavin-containing] B (Q8BW75; by similarity)
- Ovis aries (Sheep): MAOA, Amine oxidase [flavin-containing] A (O18851; by similarity)
- Pongo abelii (Sumatran orangutan) (Pongo pygmaeus abelii): AOC3, Amine oxidase [copper-containing] 3 (Q5R9I0; physiological direction left-to-right; by similarity); MAOA, Amine oxidase [flavin-containing] A (Q5RE60; by similarity); MAOB, Amine oxidase [flavin-containing] B (Q5RE98; by similarity)
- Sus scrofa (Pig): MAOB, Amine oxidase [flavin-containing] B (Q6PLK3; by similarity); MAOA, Amine oxidase [flavin-containing] A (Q6Q2J0; by similarity)

Literature: PMID:10576737, PMID:28583428, PMID:29637260, PMID:8443155, PMID:9162023, PMID:19588076, PMID:20493079
